(Gal)1 (GlcNAc)3 (LFuc)2 (Man)2 (Asn)1
KEGG glycan G01433

Properties:
  Mass: 1388.3 (Asn)
  Composition: (Gal)1 (GlcNAc)3 (LFuc)2 (Man)2 (Asn)1
